The piRNA and PIWI in NSCLC
The potential role of PIWI-interacting RNAs in non-small cell lung cancer. Linqian Song, et al. Front Oncol. 2025;15(NA). PMC12507579, F4

The role of the piRNA and PIWI in NSCLC. Proliferation: PIWIL1 promotes proliferation by activating TDGF1 and the CDK2/Cyclin A complex; PIWIL2 enhances CDK2/Cyclin A complex. piR-651 upregulates Cyclin D1, CDK4, and Bcl-2, and downregulates Bax and caspase-3. piR-55490 activates the AKT/mTOR pathway via mTOR targeting. RASSF1C increases PIWIL1, piR-34871, and piR-52200, and suppresses piR-35127 and piR-46545 to promote proliferation. Metastasis: PIWIL1 enhances migration and invasion through TDGF1. RASSF1C reduces GMIP and increases P4HA2 and PLOD2 expression by PIWIL1. piR-35127 and piR-46545 inhibit metastasis, while piR-211106 suppresses migration by targeting PC. In contrast, piR-L-163 promotes metastasis via p-ERM regulation. piR-27222 upregulates WTAP, increases m6A modification of Casp8 mRNA, thereby inhibiting PANoptosis and enhancing proliferation and invasion. Drug resistance: piR-211106 enhances cisplatin-induced apoptosis and sensitivity. piR-L-138 inhibits apoptosis and promotes cisplatin resistance via the p60-MDM2 axis. piRNA-PMLCPIR upregulates ITGB1, activates the PI3K/AKT pathway, and reduces cisplatin sensitivity. The piRNA-137463/PIWIL2 complex downregulates INSIG1 via the LOC100128494/miR-24-3p axis, promoting cholesterol synthesis and PD-1/PD-L1 upregulation, which enhances immune evasion and resistance to Immune checkpoint inhibitors. Tumor stemness: PIWIL1 enhances stemness via Wnt signaling; IGFBP-5 co-expressed with RASSF1C attenuates this effect by inhibiting PIWIL1

Possible Homo sapiens genes, matched automatically to the figure's text: PIWIL1, PIWIL2, CCND1, CDK4, BAX, MTOR, GMIP, P4HA2, PLOD2, PC, WTAP, CASP8, IGFBP5, INSIG1
